Methoxyacetylfentanyl
KEGG compound C22794
Also called: 2-Methoxy-N-(1-phenethylpiperidin-4-yl)-N-phenylacetamide

Properties:
* Formula: C22H28N2O2
* Exact mass: 352.2151
* Mol weight: 352.47

Classification:
* Narcotics and psychotropics in Japan [br08308.html] > Narcotics by Cabinet Order Article 1 (163 substances)

Cross-references:
* CAS: 101345-67-9
* PubChem: 497620149
